Curated chemical-gene interactions, Comparative Toxicogenomics Database
Organism: Homo sapiens

Interactions in context:
- the compound binds to and results in decreased activity of EDNRA protein (PMID 11181473, 16219361)

Compound: darusentan (MeSH C107831)
